Pathway figure: FGF/FGFR-Dependent Molecular Mechanisms Underlying Anti-Cancer Drug Resistance
Paper: FGF/FGFR-Dependent Molecular Mechanisms Underlying Anti-Cancer Drug Resistance. Jakub Szymczyk, et al. Cancers (Basel). 2021 Nov;13(22):5796. PMC8616288, F3
Possible Homo sapiens genes, matched automatically to the figure's text: BAD, BAX, MDM2, HGF, SMAD3, MTOR, CDH1, CDH2

Caption: Involvement of FGF/FGFRs in cellular processes during the development of drug resistance. The active FGF/FGFR complex leads to avoidance of apoptosis through increased expression of apoptosis inhibitors (Bcl-2, Bcl-xL), inhibition of its activators (BAD, BAX) or activation and stabilization of MDM2, with consequent increased ubiquitination and degradation of p53. Additionally, p53 degradation can be enhanced by the formation of a ternary complex of p53, MDM2, and Enigma protein. Another mechanism of action is indirect inhibition of caspase 3/7 and caspase 8 by increasing the expression of survivin or c–FLIP, respectively. It is also likely that increased nuclear localization of FGFRs may be associated with enhanced survival of cancer cells and development of drug resistance. FGF/FGFR (especially involving FGF2) also promotes angiogenesis through increased expression of VEGF, HA, and c-MYC, and enhanced secretion of HGF. EMT, in turn, is a consequence of activation of the MAPK signaling pathway leading to stabilization of Twist, switching of FGFR isoforms from IIIb to IIIc, switching of cadherins (from E-cadherin to N-cadherin), upregulation of mesenchymal markers (such as Twist and vimentin) and transcription factors (Slug and Snail), and activation of downstream signaling proteins (such as Smad3 and mTOR). Furthermore, the FGFR4-R388 mutant can interact with matrix metalloproteinases (e.g., MT1-MMP), proteins involved in tumor invasion.
